# gamma-L-glutamyl-L-cysteinyl-glycine:spermidine amidase
KEGG reaction R01918

Equation
Glutathionylspermidine + H2O <=> Glutathione + Spermidine

Compounds
  H2O (C00001, H2O)
  Glutathione (C00051, C10H17N3O6S)
  Spermidine (C00315, C7H19N3)
  Glutathionylspermidine (C05730, C17H34N6O5S)

Substrate-product pairs
  Glutathione / Glutathionylspermidine (RC00090)
  Spermidine / Glutathionylspermidine (RC00096)

Pathways
  Glutathione metabolism (map00480)
  Metabolic pathways (map01100)

Enzymes
  glutathionylspermidine amidase (EC 3.5.1.78)
  (EC 3.5.1.-)

Orthologs
  glutathionylspermidine amidase/synthetase (gsp, K01460): E. coli gss
  trypanothione synthetase/amidase (TRYS, K01833)

Cross-references
  RHEA: 17176
